Relations of Homo sapiens MIR1288 in Comparative Toxicogenomics Database, through Pathway Commons

MIR1288 is affected by chromium(6+) [PMID 35101437].